MNXR154813: Aspartyl-tRNA synthetase (AspRS)

Reaction: L-Aspartyl-tRNA(Asn) (MNXM1092584) + diphosphate (MNXM11) + AMP (MNXM728294) = L-aspartate (MNXM1364497) + ATP (MNXM3) + tRNAAsn (MNXM90665)
Not balanced or not checked.
Compounds:
- L-Aspartyl-tRNA(Asn) (MNXM1092584; biggM:asptrnaasn)
- diphosphate (MNXM11; chebi:33019), HO7P2, charge -3, SMILES [H]OP(=O)([O-])OP(=O)([O-])[O-]
- AMP (MNXM728294; chebi:456215), C10H12N5O7P, charge -2, SMILES NC1=NC=NC2=C1N=CN2[C@@H]1O[C@H](COP(=O)([O-])[O-])[C@@H](O)[C@H]1O
- L-aspartate (MNXM1364497; chebi:29991), C4H6NO4, charge -1, SMILES [NH3+][C@@H](CC(=O)[O-])C(=O)[O-]
- ATP (MNXM3; chebi:30616), C10H12N5O13P3, charge -4, SMILES NC1=NC=NC2=C1N=CN2[C@@H]1O[C@H](COP(=O)([O-])OP(=O)([O-])OP(=O)([O-])[O-])[C@@H](O)[C@H]1O
- tRNAAsn (MNXM90665; metacycM:ASN-tRNAs), C28H34N11O21P3*, charge -3, SMILES [*]OP(=O)([O-])OC[C@H]1O[C@@H](N2C=CC(N)=NC2=O)[C@H](O)[C@@H]1OP(=O)([O-])OC[C@H]1O[C@@H](N2C=CC(N)=NC2=O)[C@H](O)[C@@H]1OP(=O)([O-])OC[C@H]1O[C@@H](N2C=NC3=C(N)N=CN=C32)[C@H](O)[C@@H]1O

The same reaction in each source database:
- BiGG ASPTRS2 (Aspartyl-tRNA synthetase (AspRS)): AMP C10H12N5O7P + Diphosphate + L-Aspartyl-tRNA(Asn) = L-Aspartate + ATP C10H12N5O13P3 + TRNA Asn  C10H17O10PR2
